# Transferred to 3.4.13.18
EC 3.4.3.1
Class: Hydrolases > Acting on peptide bonds (peptidases) > Dipeptide hydrolases (deleted sub-subclass)

Comment:
* Transferred entry: glycyl-glycine dipeptidase. Now EC 3.4.13.18, cytosol nonspecific dipeptidase

History:
* EC 3.4.3.1 created 1961, deleted 1972
